19-Chloro-17beta-hydroxyandrost-4-en-3-one
KEGG compound C15024

[Properties]
  Formula: C19H27ClO2
  Exact mass: 322.1700
  Mol weight: 322.87

[Cross-references]
  PubChem: 17396021
  NIKKAJI: J2.791.704F
